ZNF90 (Homo sapiens): relations recorded in Comparative Toxicogenomics Database

ZNF90 is affected by arsenite(3-) [PMID 23974009]; benzo[a]pyrene [PMID 27901495, 32234424]; benzo[e]pyrene [PMID 30157460]; bisphenol A [PMID 31601247]; cadmium atom [PMID 24376830]; methapyrilene [PMID 30157460]; paracetamol [PMID 22230336]; potassium chromate [PMID 22714537].